Celtis choseniana eethanol extract-mediated anti-inflammatory activity
Src Is a Prime Target Inhibited by Celtis choseniana Methanol Extract in Its Anti-Inflammatory Action. Han Gyung Kim, et al. Evid Based Complement Alternat Med. 2018;2018:3909038. PMC5872597, F5

Proposed model for Cc-ME-mediated anti-inflammatory activity by targeting Src in NF-κB signaling pathway during macrophage-mediated inflammatory responses.

Text mining of the figure suggests these Homo sapiens genes: TLR2, TLR3, TLR4, MYD88, SRC, AKT1, AKT2, IL16, IL6, MT-CO2, IL1B
